Organism: Saccharomyces cerevisiae S288C
Assembly: Hetero-31-mer

Components:
- YPR170W-B (V-type proton ATPase subunit f, UniProt P0C5R9), 1 copy
- VMA2 (V-type proton ATPase subunit B, UniProt P16140), 3 copies
- VMA1 (V-type proton ATPase catalytic subunit A, UniProt P17255), 3 copies
- VMA4 (V-type proton ATPase subunit E, UniProt P22203), 3 copies
- VMA16 (V-type proton ATPase subunit c'', UniProt P23968), 1 copy
- VMA3 (V-type proton ATPase subunit c, UniProt P25515), 8 copies
- VMA5 (V-type proton ATPase subunit C, UniProt P31412), 1 copy
- VMA6 (V-type proton ATPase subunit d, UniProt P32366), 1 copy
- VPH1 (V-type proton ATPase subunit a, vacuolar isoform, UniProt P32563), 1 copy
- VMA8 (V-type proton ATPase subunit D, UniProt P32610), 1 copy
- VMA11 (V-type proton ATPase subunit c', UniProt P32842), 1 copy
- VMA7 (V-type proton ATPase subunit F, UniProt P39111), 1 copy
- VMA13 (V-type proton ATPase subunit H, UniProt P41807), 1 copy
- VMA10 (V-type proton ATPase subunit G, UniProt P48836), 3 copies
- VOA1 (V0 assembly protein 1, UniProt P53262), 1 copy
- VMA9 (V-type proton ATPase subunit e, UniProt Q3E7B6), 1 copy

EC: 7.1.2.2
Rhea reactions: RHEA:57720
PDB structures: 5tj5, 6o7t, 3j9t, 3J9U, 3J9V, 5BW9, 5D80, 6c6l, 7tmr
EMDB maps: EMD-0644, EMD-6284, EMD-6285, EMD-6286, EMD-8409, EMD-7348
Evidence: physical interaction evidence used in manual assertion (ECO:0000353); emdb:EMD-26000
References: PMID 16691471, PMID 30910982, PMID 27776355, PMID 11948198, PMID 28247968, PMID 20529855, PMID 35469063

Complex: Vacuolar proton translocating ATPase complex, vacuole variant
Complex Portal accession: CPX-1193
Also called: Vacuolar (H+)-ATPase complex; V-ATPase complex

Translocates protons across a lipid bilayer via an ATP-driven rotary mechanism, thus acidifing the lumen of its resident organelle. Membrane-bound ion transporters/proton exchangers use the resulting pH gradient to sequester metal ions to the vacuole and other cellular organelles. The combined action of the V-ATPase and membrane transporters plays a key role in maintaining cellular homoeostasis. The variant of the complex containing the VPH1 subunit results in the retention of the V-ATPase complex on vacuole membranes. When yeast cells are deprived of glucose, the V1 and VO regions separate and are no longer able to hydrolyze ATP and transport protons. Reassembly is mediated by the RAVE complex (CPX-1627).

Properties: The V-ATPase complex can be functionally separated into two subcomplexes: the V1 domain is a 600-650 kDa peripheral complex involved directly in ATP hydrolysis and the integral membrane V0 domain responsible for the translocation of protons across a membrane bilayer. The membrane-embedded V0 domain is assembled in the endoplasmic reticulum and is composed of components a, c, c', c'', d, e, f and VOA1 (VPH1 or STV1, VMA3, VMA11, VMA16, VMA6, VMA9, YPR170W-B, VOA1). The soluble V1 domain contains subunits A-H (VMA1, VMA2, VMA5, VMA8, VMA4, VMA7, VMA10, and VMA13) and consists of three catalytic AB heterodimers that form a heterohexamer, three peripheral stalks each consisting of EG heterodimers, one central rotor including subunits D and F, and the regulatory subunits C and H. Sequential ATP hydrolysis by the AB subunits produces conformational changes in the A3B3 hexamer that induce rotation of the central stalk (DFd) and the c-ring (c8c'c'' VOA1). The c, c', and c'' subunits that form the c-ring have conserved glutamate residues on their outer alpha-helices that are required for proton translocation. For every three ATP hydrolysis events, there is one complete rotation of the central stalk and c-ring.

Gene Ontology: fungal-type vacuole membrane (GO:0000329); vacuolar proton-transporting V-type ATPase complex (GO:0016471); proton transmembrane transport (GO:1902600); proton-transporting ATPase activity, rotational mechanism (GO:0046961); vacuolar acidification (GO:0007035)